Lipid IV(A) biosynthesis in Dinoroseobacter shibae (strain DSM 16493 / NCIMB 14021 / DFL 12)

Class: Glycolipid biosynthesis

Sub-pathway: lipid IV(A) from (3R)-3-hydroxytetradecanoyl-[acyl-carrier-protein] and UDP-N-acetyl-alpha-D-glucosamine
Step 6 of 6: Tetraacyldisaccharide 4'-kinase, gene lpxK (Dshi_0031), UniProt A8LJV4, EC 2.7.1.130
  a lipid A disaccharide + ATP = a lipid IVA + ADP + H(+) [RHEA:67840]
  Function: Transfers the gamma-phosphate of ATP to the 4'-position of a tetraacyldisaccharide 1-phosphate intermediate (termed DS-1-P) to form tetraacyldisaccharide 1,4'-bis-phosphate (lipid IVA).
  Evidence for the pathway: by sequence model
